NTP:hexose-1-phosphate nucleotidyltransferase
KEGG reaction R03149

Equation:
Nucleoside triphosphate + alpha-D-Aldose 1-phosphate <=> Diphosphate + NDP-hexose

Compounds:
  Diphosphate (C00013, H4P2O7)
  Nucleoside triphosphate (C00201, C5H12O13P3R)
  alpha-D-Aldose 1-phosphate (C00991)
  NDP-hexose (C01600, C11H21O15P2R)

Enzymes:
  nucleoside-triphosphate-aldose-1-phosphate nucleotidyltransferase (EC 2.7.7.28)

Comment:
  general reaction (see R03318)

Cross-references:
  RHEA: 20931
